nucleoporin NUP159
KEGG ortholog K18715
Symbol: NUP159

[Functional classification]
KEGG Orthology (KO) > Brite Hierarchies > Protein families: genetic information processing > Messenger RNA biogenesis
Messenger RNA biogenesis > Eukaryotic type > mRNA surveillance and transport factors > Transport factors > Nuclear pore complex

[Genes in model organisms]
Saccharomyces cerevisiae (budding yeast): NUP159
Schizosaccharomyces pombe (fission yeast): nup146

[Cross-references]
COG: COG5651
GO: 0000774 0005487
TC: 1.I.1.1

[References]
Strasser K et al. Binding of the Mex67p/Mtr2p heterodimer to FXFG, GLFG, and FG repeat nucleoporins is essential for nuclear mRNA export. J Cell Biol 150:695-706 (2000) PMID:10952996
